beta-Naphthoflavone
Cricetulus griseus, Comparative Toxicogenomics Database, MeSH D019324

Effects on cell and tissue processes:
- [[Phenobarbital co-treated with beta-Naphthoflavone] results in increased metabolism of 2-amino-1-methyl-6-phenylimidazo(4,5-b)pyridine] which results in increased cellular response to DNA damage stimulus, in Lung, Fibroblasts, Cell Line (PMID 30842367)
- [[Phenobarbital co-treated with beta-Naphthoflavone] results in increased metabolism of Benzo(a)pyrene] which results in increased cellular response to DNA damage stimulus, in Lung, Fibroblasts, Cell Line (PMID 30842367)
- [[Phenobarbital co-treated with beta-Naphthoflavone] results in increased metabolism of Caffeine] which results in increased cellular response to DNA damage stimulus, in Lung, Fibroblasts, Cell Line (PMID 30842367)
- [[Phenobarbital co-treated with beta-Naphthoflavone] results in increased metabolism of Chlorpheniramine] which results in increased cellular response to DNA damage stimulus, in Lung, Fibroblasts, Cell Line (PMID 30842367)
- [[Phenobarbital co-treated with beta-Naphthoflavone] results in increased metabolism of coumarin] which results in increased cellular response to DNA damage stimulus, in Lung, Fibroblasts, Cell Line (PMID 30842367)
- [[Phenobarbital co-treated with beta-Naphthoflavone] results in increased metabolism of Cyclophosphamide] which results in increased cellular response to DNA damage stimulus, in Lung, Fibroblasts, Cell Line (PMID 30842367)
- [[Phenobarbital co-treated with beta-Naphthoflavone] results in increased metabolism of Diclofenac] which results in increased cellular response to DNA damage stimulus, in Lung, Fibroblasts, Cell Line (PMID 30842367)
- [[Phenobarbital co-treated with beta-Naphthoflavone] results in increased metabolism of Lansoprazole] which results in increased cellular response to DNA damage stimulus, in Lung, Fibroblasts, Cell Line (PMID 30842367)
- [[Phenobarbital co-treated with beta-Naphthoflavone] results in increased metabolism of Piroxicam] which results in increased cellular response to DNA damage stimulus, in Lung, Fibroblasts, Cell Line (PMID 30842367)
- [[Phenobarbital co-treated with beta-Naphthoflavone] results in increased metabolism of 2-amino-1-methyl-6-phenylimidazo(4,5-b)pyridine] which results in increased micronucleus organization, in Lung, Fibroblasts, Cell Line (PMID 30842367)
- [[Phenobarbital co-treated with beta-Naphthoflavone] results in increased metabolism of Benzo(a)pyrene] which results in increased micronucleus organization, in Lung, Fibroblasts, Cell Line (PMID 30842367)
- [[Phenobarbital co-treated with beta-Naphthoflavone] results in increased metabolism of Caffeine] which results in increased micronucleus organization, in Lung, Fibroblasts, Cell Line (PMID 30842367)
- [[Phenobarbital co-treated with beta-Naphthoflavone] results in increased metabolism of Chlorpheniramine] which results in increased micronucleus organization, in Lung, Fibroblasts, Cell Line (PMID 30842367)
- [[Phenobarbital co-treated with beta-Naphthoflavone] results in increased metabolism of coumarin] which results in increased micronucleus organization, in Lung, Fibroblasts, Cell Line (PMID 30842367)
- [[Phenobarbital co-treated with beta-Naphthoflavone] results in increased metabolism of Cyclophosphamide] which results in increased micronucleus organization, in Lung, Fibroblasts, Cell Line (PMID 30842367)
- [[Phenobarbital co-treated with beta-Naphthoflavone] results in increased metabolism of Diclofenac] which results in increased micronucleus organization, in Lung, Fibroblasts, Cell Line (PMID 30842367)
- [[Phenobarbital co-treated with beta-Naphthoflavone] results in increased metabolism of Lansoprazole] which results in increased micronucleus organization, in Lung, Fibroblasts, Cell Line (PMID 30842367)
- [[Phenobarbital co-treated with beta-Naphthoflavone] results in increased metabolism of Piroxicam] which results in increased micronucleus organization, in Lung, Fibroblasts, Cell Line (PMID 30842367)
